Variant: SLF2 mutation
KEGG variant 55719v1, Homo sapiens
Type: Loss of function
Gene: SLF2  SMC5/6 complex localization factor 2

Variations
mutations; OmimVar: 610348

Networks
Double-strand break repair (nt06506)

Diseases
Atelis syndrome (H02639)

References
Grange LJ et al. Pathogenic variants in SLF2 and SMC5 cause segmented chromosomes and mosaic variegated hyperploidy. Nat Commun 13:6664 (2022) doi:10.1038/s41467-022-34349-8
